Organism: Mesembryanthemum crystallinum (Common ice plant) (Cryophytum crystallinum)

Member: Ferredoxin--NADP reductase, chloroplastic, gene PETH, UniProt P41343, EC 1.18.1.2
  2 reduced [2Fe-2S]-[ferredoxin] + NADP(+) + H(+) = 2 oxidized [2Fe-2S]-[ferredoxin] + NADPH [RHEA:20125]
  Cofactors: FAD
  Location: Plastid, chloroplast stroma. Plastid, chloroplast thylakoid membrane; Peripheral membrane protein; Stromal side

Pathway: photosynthesis (energy metabolism) in Mesembryanthemum crystallinum (Common ice plant) (Cryophytum crystallinum).
